heparosan-N-sulfate-D-glucuronate glucurono-5-epimerase
KEGG reaction R04389
Also called: poly[(1->4)-beta-D-glucuronosyl-(1->4)-N-sulfo-alpha-D-glucosaminyl] glucurono-5-epimerase

## Equation
Heparosan-N-sulfate D-glucuronate <=> Heparosan-N-sulfate L-iduronate

## Compounds
* Heparosan-N-sulfate L-iduronate (C04073, C12H19NO14SR2)
* Heparosan-N-sulfate D-glucuronate (C04196, C12H19NO14SR2)

## Substrate-product pairs
* Heparosan-N-sulfate L-iduronate / Heparosan-N-sulfate D-glucuronate (RC00509)

## Enzymes
* heparosan-N-sulfate-glucuronate 5-epimerase (EC 5.1.3.17)

## Orthologs
* heparosan-N-sulfate-glucuronate 5-epimerase (GLCE, K01793): human GLCE

## Cross-references
* RHEA: 20200
